MNXR157232: Exchange of 1-Timnodnoyl-Cholesterol, Cholesterol-Ester (20:5, Delta 5, 8, 11, 14, 17)

Reaction: (5Z,8Z,11Z,14Z,17Z-eicosapentaenoyl)-cholesterol [side 1] = (5Z,8Z,11Z,14Z,17Z-eicosapentaenoyl)-cholesterol [side 2]
Mass and charge balanced. Transport between compartments.
Compounds:
- (5Z,8Z,11Z,14Z,17Z-eicosapentaenoyl)-cholesterol (MNXM45917; chebi:84969), C47H74O2, charge 0, SMILES CC/C=C\C/C=C\C/C=C\C/C=C\C/C=C\CCCC(=O)O[C@H]1CC[C@@]2(C)C(=CC[C@H]3[C@@H]4CC[C@H]([C@H](C)CCCC(C)C)[C@@]4(C)CC[C@@H]32)C1

The same reaction in each source database:
- BiGG EX_xolest205_hs_e (Exchange of 1-Timnodnoyl-Cholesterol, Cholesterol-Ester (20:5, Delta 5, 8, 11, 14, 17)): 1-Timnodnoyl-Cholesterol, Cholesterol-Ester (20:5, Delta 5,8,11,14,17) [model boundary] = 1-Timnodnoyl-Cholesterol, Cholesterol-Ester (20:5, Delta 5,8,11,14,17) [extracellular]
- BiGG XOLEST205_HSte (Transport of 1-Timnodnoyl-Cholesterol, Cholesterol-Ester (20:5, Delta 5, 8, 11, 14, 17)): 1-Timnodnoyl-Cholesterol, Cholesterol-Ester (20:5, Delta 5,8,11,14,17) [cytosol] = 1-Timnodnoyl-Cholesterol, Cholesterol-Ester (20:5, Delta 5,8,11,14,17) [extracellular]
- BiGG XOLEST205tl (Intracellular Transport of 1-Timnodnoyl-Cholesterol, Cholesterol-Ester (20:5, Delta 5, 8, 11, 14, 17)): 1-Timnodnoyl-Cholesterol, Cholesterol-Ester (20:5, Delta 5,8,11,14,17) [lysosome] = 1-Timnodnoyl-Cholesterol, Cholesterol-Ester (20:5, Delta 5,8,11,14,17) [cytosol]
